UCN
Organism: Homo sapiens
Source: CellChatDB, pathway

Members (5):
- CRHR1, CRHR2, UCN, UCN2, UCN3